7-ketodeoxycholic acid
Mus musculus, Comparative Toxicogenomics Database, MeSH C023867

Interactions in context:
- HSD11B1 gene mutant form results in increased abundance of 7-ketodeoxycholic acid (PMID 25061560)

Effects on cell and tissue processes:
- [procymidone affects bile acid metabolic process] which affects the abundance of 7-ketodeoxycholic acid, in Serum (PMID 36764477)
- [[tris(chloroethyl)phosphate affects bile acid metabolic process] which affects the abundance of Bile Acids and Salts] which results in decreased abundance of 7-ketodeoxycholic acid, in Liver (PMID 35780845)
- [Methamphetamine results in decreased regulation of bile acid metabolic process] which results in decreased abundance of 7-ketodeoxycholic acid, in Cecum (PMID 35688268)
- [obeticholic acid results in decreased regulation of bile acid metabolic process] which results in decreased abundance of 7-ketodeoxycholic acid, in Cecum (PMID 35688268)
